Pathway: UDP-N-acetyl-alpha-D-glucosamine biosynthesis
Organism: Coxiella burnetii (strain CbuK_Q154) (Coxiella burnetii (strain Q154))

Class: Nucleotide-sugar biosynthesis

Sub-pathway: N-acetyl-alpha-D-glucosamine 1-phosphate from alpha-D-glucosamine 6-phosphate (route II)
Step 2 of 2: Bifunctional protein GlmU, gene glmU (CbuK_0055), UniProt B6J965, EC 2.7.7.23, 2.3.1.157
  alpha-D-glucosamine 1-phosphate + acetyl-CoA = N-acetyl-alpha-D-glucosamine 1-phosphate + CoA + H(+) [RHEA:13725]
  N-acetyl-alpha-D-glucosamine 1-phosphate + UTP + H(+) = UDP-N-acetyl-alpha-D-glucosamine + diphosphate [RHEA:13509]
  Cofactors: Mg(2+)
  Location: Cytoplasm
  Function: Catalyzes the last two sequential reactions in the de novo biosynthetic pathway for UDP-N-acetylglucosamine (UDP-GlcNAc). The C-terminal domain catalyzes the transfer of acetyl group from acetyl coenzyme A to glucosamine-1-phosphate (GlcN-1-P) to produce N-acetylglucosamine-1-phosphate (GlcNAc-1-P), which is converted into UDP-GlcNAc by the transfer of uridine 5-monophosphate (from uridine 5-triphosphate), a reaction catalyzed by the N-terminal domain.
  Evidence for the pathway: by sequence model

Sub-pathway: UDP-N-acetyl-alpha-D-glucosamine from N-acetyl-alpha-D-glucosamine 1-phosphate
Step 1 of 1: Bifunctional protein GlmU, gene glmU (CbuK_0055), UniProt B6J965, EC 2.7.7.23, 2.3.1.157
  alpha-D-glucosamine 1-phosphate + acetyl-CoA = N-acetyl-alpha-D-glucosamine 1-phosphate + CoA + H(+) [RHEA:13725]
  N-acetyl-alpha-D-glucosamine 1-phosphate + UTP + H(+) = UDP-N-acetyl-alpha-D-glucosamine + diphosphate [RHEA:13509]
  Cofactors: Mg(2+)
  Location: Cytoplasm
  Evidence for the pathway: by sequence model
